Koo2013 - Integrated shear stress induced NO production model (BioModels BIOMD0000000468)

Organism: Homo sapiens
Publication: PMID 23708369
Annotated as: GO:0006809, GO:0002537

Publication: In silico modeling of shear-stress-induced nitric oxide production in endothelial cells through systems biology. | Koo A, Nordsletten D, Umeton R, Yankama B, Ayyadurai S, García-Cardeña G, Dewey CF Jr | Biophysical journal , 5/ 2013 , Volume 104 , pages: 2295-2306 , PubMed ID: 23708369 | Department of Biological Engineering, Massachusetts Institute of Technology, Cambridge, MA, USA. | Nitric oxide (NO) produced by vascular endothelial cells is a potent vasodilator and an antiinflammatory mediator. Regulating production of endothelial-derived NO is a complex undertaking, involving multiple signaling and genetic pathways that are activated by diverse humoral and biomechanical stimuli. To gain a thorough understanding of the rich diversity of responses observed experimentally, it is necessary to account for an ensemble of these pathways acting simultaneously. In this article, we have assembled four quantitative molecular pathways previously proposed for shear-stress-induced NO production. In these pathways, endothelial NO synthase is activated 1), via calcium release, 2), via phosphorylation reactions, and 3), via enhanced protein expression. To these activation pathways, we have added a fourth, a pathway describing actual NO production from endothelial NO synthase and its various protein partners. These pathways were combined and simulated using CytoSolve, a computational environment for combining independent pathway calculations. The integrated model is able to describe the experimentally observed change in NO production with time after the application of fluid shear stress. This model can also be used to predict the specific effects on the system after interventional pharmacological or genetic changes. Importantly, this model reflects the up-to-date understanding of the NO system, providing a platform upon which information can be aggregated in an additive way.

Compartments: default (size 1); Cell (size 1) GO:0005623; ER (size 1); nucleus (size 1)

Species
- Ca_ex: symbol s1; ion; in default; initial 1.5e+06; CHEBI:29108; GO:0005576
- Ca_s: symbol s2; ion; in ER; initial 2.83e+06; CHEBI:29108
- Ca_c: symbol s3; ion; in Cell; initial 117.2; CHEBI:29108
- Ca_B: symbol s4; protein; in Cell; initial 3870; CHEBI:29108
- s5: degraded; in default; initial 0
- IP3: symbol s6; protein; in Cell; initial 0; CHEBI:203600
- s7: degraded; in Cell; initial 0
- s8: degraded; in Cell; initial 0
- s9: degraded; in Cell; initial 0
- s10: degraded; in Cell; initial 0
- s11: degraded; in Cell; initial 0
- TimeT: symbol s12; ion; in Cell; initial 0
- s13: degraded; in Cell; initial 0
- PDK1: symbol s14; protein; in Cell; initial 0.246; UniProt O15530 PDPK1
- PP2A: symbol s15; protein; in Cell; initial 150; GO:0000159
- AKT: symbol s16; protein; in Cell; initial 167.616; UniProt P31749 AKT1
- PI3P: symbol s17; simple molecule; in Cell; initial 0.345; PubChem 53480352
- PTEN: symbol s18; protein; in Cell; initial 0.1; UniProt P60484 PTEN
- PIP2: symbol s19; simple molecule; in Cell; initial 6967.27; CHEBI:18348
- p-PI3K: symbol s20; protein; in Cell; initial 0.03; InterPro IPR000403
- s3: symbol s21; degraded; in Cell; initial 0
- PI3K: symbol s22; protein; in Cell; initial 99.97; InterPro IPR000403
- Time [Cell]: symbol s23; protein; initial 0
- PDK2: symbol s24; protein; in Cell; initial 3; UniProt Q15119 PDK2
- PDK1_cyto: symbol s25; protein; in Cell; initial 999.754; UniProt Q15119 PDK2; GO:0005622
- p-AKT:PI3P: symbol s26; complex; in Cell; initial 1.457; UniProt P31749 AKT1; PubChem 53480352
- pp-AKT:PI3P: symbol s27; complex; in Cell; initial 1.723; UniProt P31749 AKT1; PubChem 53480352
- AKT:PI3P: symbol s28; complex; in Cell; initial 29.203; UniProt P31749 AKT1; PubChem 53480352
- s35: degraded; in Cell; initial 0
- s37: degraded; in Cell; initial 10000
- pre_time: symbol s38; degraded; in Cell; initial 0
- Time [Cell]: symbol s39; protein; initial 0
- AP-1: symbol s42; protein; in nucleus; initial 50
- pp-JNKK: symbol s43; protein; in Cell; initial 0.006; UniProt O14733 MAP2K7
- pp-JNK: symbol s44; protein; in Cell; initial 0; UniProt P45983 MAPK8
- eNOS-CaM-Ca4: symbol s45; protein; in Cell; initial 0.0415; CHEBI:29108; UniProt P62158 CALM1
- CaM-Ca4: symbol s47; protein; in Cell; initial 2.827; CHEBI:29108; UniProt P62158 CALM1
- CaM-Ca2: symbol s48; protein; in Cell; initial 347.52; CHEBI:29108; UniProt P62158 CALM1
- KLF2 [Cell]: symbol s49; protein; initial 10; UniProt Q9Y5W3 KLF2
- eNOS-CaM-Ca2: symbol s50; protein; in Cell; initial 2.12; CHEBI:29108; UniProt P62158 CALM1
- eNOS-Cav-1: symbol s51; protein; in Cell; initial 34.98; UniProt Q03135 CAV1
- Calmodulin: symbol s52; protein; in Cell; initial 7635.36; UniProt P62158 CALM1
- Hsp90: symbol s57; protein; in Cell; initial 199987; UniProt P08238 HSP90AB1
- Hsp90-eNOS-CaM-Ca4: symbol s58; protein; in Cell; initial 1.037; CHEBI:29108; UniProt P08238 HSP90AB1; UniProt P62158 CALM1
- Hsp90-p-eNOS-CaM-Ca4: symbol s60; protein; in Cell; initial 0.0089; CHEBI:29108; UniProt P62158 CALM1; UniProt P08238 HSP90AB1
- Hsp90-eNOS-CaM-Ca2: symbol s61; protein; in Cell; initial 10.98; CHEBI:29108; UniProt P62158 CALM1; UniProt P08238 HSP90AB1
- Hsp90-p-eNOS-CaM-Ca2: symbol s62; protein; in Cell; initial 0.106; CHEBI:29108; UniProt P62158 CALM1; UniProt P08238 HSP90AB1
- L-Arg: symbol s63; simple molecule; in Cell; initial 500000
- NO: symbol s64; simple molecule; in Cell; initial 0; CHEBI:16480
- Hsp90-p-eNOS: symbol s65; protein; in Cell; initial 0.643; UniProt P08238 HSP90AB1
- Hsp90-eNOS: symbol s66; protein; in Cell; initial 0.083; UniProt P08238 HSP90AB1
- Shc: symbol s91; protein; in Cell; initial 819.25; UniProt P29353 SHC1
- p-Src: symbol s92; protein; in Cell; initial 18; UniProt P12931 SRC
- p-FAK: symbol s93; protein; in Cell; initial 0.605; UniProt Q05397 PTK2
- Src: symbol s94; protein; in Cell; initial 72; UniProt P12931 SRC
- FAK: symbol s95; protein; in Cell; initial 57; UniProt Q05397 PTK2
- JNKK: symbol s96; protein; in Cell; initial 299.706; UniProt O14733 MAP2K7
- MEKK1: symbol s97; protein; in Cell; initial 98.514; UniProt Q13233 MAP3K1
- p-Shc: symbol s98; protein; in Cell; initial 157.162; UniProt P29353 SHC1
- JNK: symbol s99; protein; in Cell; initial 299.997; UniProt P45983 MAPK8
- p-JNKK: symbol s100; protein; in Cell; initial 0.288; UniProt O14733 MAP2K7
- p-MEKK1: symbol s101; protein; in Cell; initial 1.486; UniProt Q13233 MAP3K1
- Ras:GTP: symbol s102; protein; in Cell; initial 0.616; CHEBI:57600; UniProt P01112 HRAS
- Ras:GDP: symbol s103; protein; in Cell; initial 119.384; CHEBI:17552; UniProt P01112 HRAS
- p-JNK: symbol s104; protein; in Cell; initial 0.003; UniProt P45983 MAPK8
- KLF2 [Cell]: symbol s105; rna; initial 0; UniProt Q9Y5W3 KLF2
- eNOS [Cell]: symbol s106; rna; initial 3.214; GeneID 4846
- aAP-1: symbol s107; protein; in nucleus; initial 0
- eNOS [nucleus]: symbol s108; gene; initial 0; GeneID 4846
- p-FAK:Shc: symbol s110; complex; in Cell; initial 0.857; UniProt Q05397 PTK2; UniProt P29353 SHC1
- Grb2:Sos: symbol s111; complex; in Cell; initial 3.23; UniProt Q07889 SOS1; UniProt P62993 GRB2
- p-FAK:p-Shc: symbol s112; complex; in Cell; initial 15.962; UniProt Q05397 PTK2; UniProt P29353 SHC1
- p-FAK:p-Shc:Grb2:Sos: symbol s113; complex; in Cell; initial 5.577; UniProt Q05397 PTK2; UniProt P29353 SHC1; UniProt P62993 GRB2; UniProt Q07889 SOS1
- p-Shc:Grb2:Sos: symbol s114; complex; in Cell; initial 1.193; UniProt P29353 SHC1; UniProt P62993 GRB2; UniProt Q07889 SOS1
- eNOS [nucleus]: symbol s115; rna; initial 0.09; GeneID 4846
- sa49_degraded: symbol s116; degraded; in Cell; initial 0
- s117: degraded; in Cell; initial 0
- s118: degraded; in Cell; initial 0
- Shear Stress: symbol s119; unknown; in default; initial 0; GO:0071498

Reactions
1. re1: Ca_B => Ca_c
   modifiers: Ca_c, Ca_B
   rate = (-k6) * s3 * (B_T - s4) + k7 * s4
2. re4: s5 => Ca_s
   catalysts: Ca_ex
   modifier: Ca_s
   rate = k_CCE * (fracK * Cao / (K3 + Cao) - s2) * (s1 - s2)
3. re5: s7 => IP3
   catalysts: Ca_c, TimeT, Shear Stress
   rate = 0.5 * k1 * (R_T - half * R_T * (exp((-s12) / tau_I) + exp((-s12) / tau_II) + (exp((-s12) / tau_I) - exp((-s12) / tau_II)) * (tau_I + tau_II) / (tau_I - tau_II))) * s3 / (K1 + s3)
4. re6: IP3 => s8
   modifier: IP3
   rate = 0.5 * k2 * s6
5. re7: Ca_s => Ca_c
   catalysts: IP3
   modifiers: Ca_c, Ca_s
   rate = 0.5 * k3 * k_CICR * s3 / (K_CICR + s3) * (s6 / (K2 + s6))^3 * s2 - 0.5 * k4 * (s3 / (K3 + s3))^2 + 0.5 * k5 * s2 * s2
6. re8: Ca_c => s9
   modifier: Ca_c
   rate = 0.5 * dot_Vhi * s3^4 / (K_hi^4 + s3^4)
7. re9: Ca_c => s10
   modifier: Ca_c
   rate = 0.5 * dot_Vex * s3 / (K5 + s3)
8. re10: s11 => Ca_c
   rate = 0.5 * dot_q_inpass
9. re11: s13 => TimeT
   rate = unisec * 0.5
   with unisec = 1 sub sec
10. re12: Ca_c => s9
   modifier: Ca_c
   rate = 0.5 * dot_Vp * s3^2 / (K4^2 + s3^2)
11. re37 (heterodimer association): eNOS-Cav-1 + CaM-Ca4 => eNOS-CaM-Ca4
   modifiers: CaM-Ca4, eNOS-Cav-1
   rate = k15 * s47 * s51
12. re38 (heterodimer association): CaM-Ca2 + eNOS-Cav-1 <=> eNOS-CaM-Ca2
   modifiers: eNOS-Cav-1, CaM-Ca2, eNOS-CaM-Ca2
   rate = k17 * s51 * s48 - k18 * s50
13. re41: Calmodulin <=> CaM-Ca2
   catalysts: Ca_c
   modifiers: Calmodulin, CaM-Ca2
   rate = k11 * s3 * s52 - k12 * s48
14. re42: CaM-Ca2 => CaM-Ca4
   catalysts: Ca_c
   modifiers: CaM-Ca2, CaM-Ca4
   rate = k13 * s3 * s48 - k14 * s47
15. re50: eNOS-CaM-Ca4 <=> eNOS-CaM-Ca2
   catalysts: Ca_c
   modifiers: eNOS-CaM-Ca4, eNOS-CaM-Ca2
   rate = gam * k14 * s45 - k13 * s3 * s50
16. re51 (heterodimer association): eNOS-CaM-Ca4 + Hsp90 => Hsp90-eNOS-CaM-Ca4
   modifiers: eNOS-CaM-Ca4, Hsp90
   rate = k90 * s45 * s57
17. re52: Hsp90-eNOS-CaM-Ca4 <=> Hsp90-eNOS-CaM-Ca2
   catalysts: Ca_c
   modifiers: Hsp90-eNOS-CaM-Ca4, Hsp90-eNOS-CaM-Ca2
   rate = gam * k14 * s58 - k13 * s3 * s61
18. re53 (dissociation): Hsp90-eNOS-CaM-Ca2 => eNOS-CaM-Ca2 + Hsp90
   modifier: Hsp90-eNOS-CaM-Ca2
   rate = kr90 * s61
19. re54: Hsp90-p-eNOS-CaM-Ca4 <=> Hsp90-p-eNOS-CaM-Ca2
   catalysts: Ca_c
   modifiers: Hsp90-p-eNOS-CaM-Ca4, Hsp90-p-eNOS-CaM-Ca2
   rate = gam * k14 * s60 - k13 * s3 * s62
20. re55: Hsp90-eNOS-CaM-Ca4 <=> Hsp90-p-eNOS-CaM-Ca4
   catalysts: pp-AKT:PI3P
   modifiers: Hsp90-eNOS-CaM-Ca4, Hsp90-p-eNOS-CaM-Ca4
   rate = kp * s58 * s27 / (s58 + Kmp) - Vdp * s60 / (s60 + Kmdp)
21. re56: Hsp90-eNOS-CaM-Ca2 <=> Hsp90-p-eNOS-CaM-Ca2
   catalysts: pp-AKT:PI3P
   modifiers: Hsp90-eNOS-CaM-Ca2, Hsp90-p-eNOS-CaM-Ca2
   rate = kp * s61 * s27 / (s61 + Kmp) - Vdp * s62 / (s62 + Kmdp)
22. re57: PI3K <=> p-PI3K
   catalysts: Time [Cell] (s23), Shear Stress
   rate = exp(unity - (s23 / tf)^1.8) * normal * (s23 / unimol)^0.8 * (unity - (s23 / tf)^1.8)
   with normal = 0.907 sub sec, unity = 1, unimol = 1 substance, tf = 15 substance
23. re58: PIP2 => PI3P
   catalysts: p-PI3K
   modifier: PIP2
   rate = k58 * s19 * s20 / (Km58 + s19)
   with k58 = 0.2 inv sec, Km58 = 6170 substance
24. re59: PI3P => PIP2
   catalysts: PTEN
   modifier: PI3P
   rate = k59 * s17 * s18 / (Km59 + s17)
   with k59 = 7.5 inv sec, Km59 = 80.9 substance
25. re60 (heterodimer association): PI3P + AKT <=> AKT:PI3P
   modifiers: PI3P, AKT, AKT:PI3P
   rate = k60 * s17 * s16 - kr60 * s28
   with k60 = 0.045 inv sec sub, kr60 = 0.089 inv sec
26. re61: AKT:PI3P => p-AKT:PI3P
   catalysts: PDK1
   modifier: AKT:PI3P
   rate = k61 * s28 * s14 / (Km61 + s28)
   with k61 = 20 inv sec, Km61 = 80000 substance
27. re62: p-AKT:PI3P => pp-AKT:PI3P
   catalysts: PDK2
   modifier: p-AKT:PI3P
   rate = k62 * s26 * s24 / (Km62 + s26)
   with k62 = 20 inv sec, Km62 = 80000 substance
28. re63: p-AKT:PI3P => AKT:PI3P
   catalysts: PP2A
   modifier: p-AKT:PI3P
   rate = k63 * s26 * s15 / (Km63 + s26)
   with k63 = 0.037 inv sec, Km63 = 8800 substance
29. re64: pp-AKT:PI3P => p-AKT:PI3P
   catalysts: PP2A
   modifier: pp-AKT:PI3P
   rate = k64 * s27 * s15 / (Km64 + s27)
   with k64 = 0.04 inv sec, Km64 = 48000 substance
30. re65 (dissociation): pp-AKT:PI3P => PI3P + AKT
   catalysts: PP2A
   modifier: pp-AKT:PI3P
   rate = k65 * s27 * s15 / (Km65 + s27)
   with k65 = 0.163 inv sec, Km65 = 48000 substance
31. re66: PDK1_cyto => PDK1
   catalysts: PI3P
   modifier: PDK1_cyto
   rate = k66 * s17 * s25
   with k66 = 0.0007 inv sec sub
32. re67: PDK1 => PDK1_cyto
   modifier: PDK1
   rate = s14 * k67
   with k67 = 0.98 inv sec
33. re68: s3 => Time [Cell] (s23)
   rate = unitime
   with unitime = 1 sub sec
34. re69: L-Arg => NO
   catalysts: eNOS-CaM-Ca4, eNOS-CaM-Ca2, Hsp90-eNOS-CaM-Ca2, Hsp90-p-eNOS-CaM-Ca2, Hsp90-eNOS-CaM-Ca4, Hsp90-p-eNOS-CaM-Ca4, Hsp90-p-eNOS
   rate = K_cam_no * (s45 + s58) + K_p_no * (s62 + s65) + K_pcam_no * s60
   with K_cam_no = 17 inv sec, K_p_no = 5 inv sec, K_pcam_no = 17 inv sec
35. re70: Hsp90-p-eNOS => Hsp90-eNOS
   modifier: Hsp90-p-eNOS
   rate = Vdp * s65 / (s65 + Kmdp)
36. re71 (dissociation): Hsp90-eNOS => eNOS-Cav-1 + Hsp90
   modifier: Hsp90-eNOS
   rate = kr90 * s66
37. re72 (dissociation): Hsp90-p-eNOS-CaM-Ca2 <=> Hsp90-p-eNOS + CaM-Ca2
   modifiers: Hsp90-p-eNOS-CaM-Ca2, Hsp90-p-eNOS, CaM-Ca2
   rate = k18 * s62 - k17 * s65 * s48
38. re102: FAK <=> p-FAK
   catalysts: Time [Cell] (s39), Shear Stress
   rate = exp(unity - (s39 / tf)^0.35) * normal * ((s39 + tiny_num) / unimol)^(-0.65) * (unity - (s39 / tf)^0.35)
   with normal = 4 nM inv s, tf = 60 substance, unity = 1, unimol = 1 substance, tiny_num = 1e-06 substance
39. re103: Src <=> p-Src
   catalysts: Time [Cell] (s39), Shear Stress
   rate = exp(unity - (s39 / tf)^1.3) * normal * (s39 / unimol)^0.3 * (unity - (s39 / tf)^1.3)
   with normal = 0.026 nM inv s, tf = 540 substance, unity = 1, unimol = 1 substance
40. re104 (heterodimer association): Shc + p-FAK <=> p-FAK:Shc
   modifiers: Shc, p-FAK, p-FAK:Shc
   rate = k105 * s91 * s93 - k_105 * s110
   with k105 = 0.1 inv nM s, k_105 = 1 inv sec
41. re105: p-FAK:Shc <=> p-FAK:p-Shc
   catalysts: p-Src
   modifiers: p-FAK:Shc, p-FAK:p-Shc
   rate = kcat_src * s110 * s92 - k_6 * s112
   with kcat_src = 8.33 inv nM s, k_6 = 5 inv sec
42. re106 (heterodimer association): p-FAK:p-Shc + Grb2:Sos <=> p-FAK:p-Shc:Grb2:Sos
   modifiers: Grb2:Sos, p-FAK:p-Shc, p-FAK:p-Shc:Grb2:Sos
   rate = k107 * s111 * s112 - k_107 * s113
   with k107 = 60 inv nM s, k_107 = 546 inv sec
43. re107 (dissociation): p-FAK:p-Shc:Grb2:Sos <=> p-Shc:Grb2:Sos + p-FAK
   modifiers: p-FAK:p-Shc:Grb2:Sos, p-FAK, p-Shc:Grb2:Sos
   rate = k108 * s113 - k_108 * s93 * s114
   with k108 = 2040 inv sec, k_108 = 15700 inv nM s
44. re108: p-Shc => Shc
   modifier: p-Shc
   rate = V10 * s98 / (K10 + s98)
   with V10 = 154 nM inv s, K10 = 340 substance
45. re109 (dissociation): p-Shc:Grb2:Sos => p-Shc + Grb2:Sos
   modifier: p-Shc:Grb2:Sos
   rate = k9 * s114
   with k9 = 40.8 inv sec
46. re110 (transport): eNOS [nucleus] (RNA) => eNOS [Cell]
   modifier: eNOS [nucleus] (RNA)
   rate = s115 * kT
   with kT = 0.001 inv sec
47. re111 (transcription): eNOS [nucleus] (gene) => eNOS [nucleus] (RNA)
   catalysts: aAP-1, KLF2 [Cell] (protein)
   rate = ktr1 * s107 + ktr1k2 * s49
   with ktr1 = 0.00012 nM inv s, ktr1k2 = 9e-06 nM inv s, tr2 = 3e-06 nM inv s
48. re112: Ras:GDP => Ras:GTP
   catalysts: p-Shc:Grb2:Sos
   modifier: Ras:GDP
   rate = k111 * s114 * s103 / (s103 + K111)
   with k111 = 0.222 inv sec, K111 = 0.181 substance
49. re113: Ras:GTP => Ras:GDP
   modifier: Ras:GTP
   rate = V12 * s102 / (K12 + s102)
   with V12 = 0.289 nM inv s, K12 = 0.0571 substance
50. re114: MEKK1 => p-MEKK1
   catalysts: Ras:GTP
   modifier: MEKK1
   rate = k113 * s102 * s97 / (K113 + s97)
   with k113 = 0.035 inv sec, K113 = 10 substance
51. re115: p-MEKK1 => MEKK1
   modifier: p-MEKK1
   rate = V18 * s101 / (K18 + s101)
   with K18 = 8 substance, V18 = 0.125 nM inv s
52. re116: JNKK => p-JNKK
   catalysts: p-MEKK1
   modifier: JNKK
   rate = k19 * s101 * s96 / (K19 + s96)
   with k19 = 0.005 inv sec, K19 = 15 substance
53. re117: p-JNKK => JNKK
   modifier: p-JNKK
   rate = V20 * s100 / (s100 + K20)
   with K20 = 15 substance, V20 = 0.375 nM inv s
54. re118: JNK => p-JNK
   catalysts: pp-JNKK
   modifier: JNK
   rate = k21 * s99 * s43 / (s99 + K21)
   with k21 = 0.002 inv sec, K21 = 30 substance
55. re119: p-JNK => JNK
   modifier: p-JNK
   rate = V22 * s104 / (s104 + K22)
   with K22 = 15 substance, V22 = 0.05 nM inv s
56. re120: eNOS [Cell] => s35
   modifier: eNOS [Cell]
   rate = kD * s106
   with kD = 2.8e-05 inv sec
57. re121 (translation): s37 => eNOS-Cav-1
   catalysts: eNOS [Cell]
   rate = kP * s106 / (s106 + K30)
   with kP = 0.02824 nM inv s, K30 = 16 substance
58. re122: pre_time => Time [Cell] (s39)
   rate = unitime
   with unitime = 1 nM inv s
59. re123: pp-JNKK => p-JNKK
   modifier: pp-JNKK
   rate = V37 * s43 / (s43 + K37)
   with V37 = 0.375 nM inv s, K37 = 15 substance
60. re124: p-JNKK => pp-JNKK
   catalysts: p-MEKK1
   modifier: p-JNKK
   rate = k38 * s100 * s101 / (K38 + s100)
   with k38 = 0.005 inv sec, K38 = 15 substance
61. re125: pp-JNK => p-JNK
   modifier: pp-JNK
   rate = V39 * s44 / (K39 + s44)
   with V39 = 0.05 nM inv s, K39 = 15 substance
62. re126: p-JNK => pp-JNK
   catalysts: pp-JNKK
   modifier: p-JNK
   rate = k40 * s104 * s43 / (K40 + s104)
   with k40 = 0.002 inv sec, K40 = 30 substance
63. re127: AP-1 => aAP-1
   catalysts: pp-JNK
   modifier: AP-1
   rate = s44 * s42 * k43 / (K43 + s42)
   with K43 = 25 substance, k43 = 4e-05 inv sec
64. re128: aAP-1 => AP-1
   modifier: aAP-1
   rate = V44 * s107 / (s107 + K44)
   with K44 = 5 substance, V44 = 0.002 nM inv s
65. re129 (translation): KLF2 [Cell] (RNA) => KLF2 [Cell] (protein)
   catalysts: Time [Cell] (s39)
   rate = exp(tau * (delay - s39 / tc)) / (1 + 2 * exp(tau * (delay - s39 / tc)) + exp(2 * tau * (delay - s39 / tc))) / uc * 29.256
   with tau = 0.55, tc = 3600 substance, uc = 3600, delay = 5, unity = 20 nM inv s
66. re131: eNOS-Cav-1 => sa49_degraded
   modifier: eNOS-Cav-1
   rate = kDD * s51
67. re132 (dissociation): eNOS-CaM-Ca4 => s117 + CaM-Ca4
   modifier: eNOS-CaM-Ca4
   rate = kDD * s45
68. re133 (dissociation): eNOS-CaM-Ca2 => s117 + CaM-Ca2
   modifier: eNOS-CaM-Ca2
   rate = kDD * s50
69. re134 (dissociation): Hsp90-eNOS => Hsp90 + s118
   modifier: Hsp90-eNOS
   rate = kDD * s66
70. re135 (dissociation): Hsp90-p-eNOS => s118 + Hsp90
   modifier: Hsp90-p-eNOS
   rate = kDD * s65
71. re136 (dissociation): Hsp90-eNOS-CaM-Ca2 => Hsp90 + CaM-Ca2
   modifier: Hsp90-eNOS-CaM-Ca2
   rate = kDD * s61
72. re137 (dissociation): Hsp90-p-eNOS-CaM-Ca2 => Hsp90 + CaM-Ca2
   modifier: Hsp90-p-eNOS-CaM-Ca2
   rate = kDD * s62
73. re138 (dissociation): Hsp90-eNOS-CaM-Ca4 => Hsp90 + CaM-Ca4
   modifier: Hsp90-eNOS-CaM-Ca4
   rate = kDD * s58
74. re139 (dissociation): Hsp90-p-eNOS-CaM-Ca4 => Hsp90 + CaM-Ca4
   modifier: Hsp90-p-eNOS-CaM-Ca4
   rate = kDD * s60

Parameters
R_T = 44000; k1 = 0.0012 sub sec; k2 = 2 inv sec; k3 = 6.64 inv sec; k4 = 5000 sub sec; k5 = 1e-10 inv sec sub; k6 = 0.1 inv sec sub; k7 = 300 inv sec; K1 = 0 substance; K2 = 200 substance; K3 = 150 substance; K4 = 80 substance
K5 = 321 substance; K_hi = 380 substance; k_CICR = 1; K_CICR = 0 substance; k_CCE = 0 inv sec sub; B_T = 120000 substance; Vc_Vs = 3.5; dot_Vp = 1630 sub sec; dot_Vex = 18330 sub sec; dot_Vhi = 4760 sub sec; dot_q_inpass = 6000 sub sec; dot_q_instim = 2500 sub sec
Cao = 100 substance; tau_I = 33 substance; tau_II = 0.005 substance; half = 0.5; fracK = 7.07107e+06 substance; alp = 10 time; gam = 0.1 time; k8 = 7.5e-05 time; k11 = 0.004 inv sec sub; k12 = 10.3 inv sec; k13 = 0.08 inv sec sub; k14 = 1152 inv sec
k15 = 0.015 inv sec sub; k16 = 0 inv sec; k17 = 0.00015 inv sec sub; k18 = 1.5 inv sec; kp = 0.1 inv sec; Kmp = 5 substance; Kmdp = 20 substance; Vdp = 4 sub sec; k90 = 0.002 inv sec sub; kr90 = 1.5 inv sec; kDD = 9.45e-05 inv sec